A glycan

Properties
Mass: 1466.3 (Cer)
Composition: (Gal)3 (GalNAc)1 (Glc)1 (Neu5Gc)2 (Cer)1

This glycan is (Gal)3 (GalNAc)1 (Glc)1 (Neu5Gc)2 (Cer)1.
KEGG glycan G02705

Cross-references
CCSD
GlyTouCan: G92429IK
JCGGDB: JCGG-STR031284
GlycoEpitope: EP0307
